EC 2.3.1.48, histone acetyltransferase (SABIO-RK enzyme)
Other names: acetyl-CoA:histone acetyltransferase; nucleosome-histone acetyltransferase; histone acetokinase; histone acetylase; histone transacetylase
Class: Transferases > Acyltransferases > Acyltransferases

Reactions measured:
- Acetyl-CoA + Histone <-> Coenzyme A + Acetylhistone